Ortholog: annexin A9
KEGG ortholog K17090
Symbol: ANXA9

[Functional classification]
- KEGG Orthology (KO) > Not Included in Pathway or Brite > Unclassified: signaling and cellular processes > Structural proteins

[Genes in model organisms]
- Homo sapiens (human): ANXA9
- Mus musculus (house mouse): Anxa9
- Rattus norvegicus (rat): Anxa9

[Cross-references]
- GO: 0005544 0015464
- TC: 1.A.31

[References]
- Boczonadi V and Maatta A. Annexin A9 is a periplakin interacting partner in membrane-targeted cytoskeletal linker protein complexes. FEBS Lett 586:3090-6 (2012) doi:10.1016/j.febslet.2012.07.057
- Nguyen VT et al. Pemphigus vulgaris antibody identifies pemphaxin. A novel keratinocyte annexin-like molecule binding acetylcholine. J Biol Chem 275:29466-76 (2000) doi:10.1074/jbc.M003174200
